Pathway figure: Schematic of anemoside B4’s anti-inflammatory mechanism
Paper: Anemoside B4 protects against Klebsiella pneumoniae- and influenza virus FM1-induced pneumonia via the TLR4/Myd88 signaling pathway in mice. Jia He, et al. Chin Med. 2020;15:68. PMC7330533, F8
Text mining of the figure suggests these Homo sapiens genes: TLR4, MYD88, IL16

Caption: The schematic of anemoside B4’s anti-inflammatory mechanism
